Protective Effect of Danshen Zexie Decoction Against Non-Alcoholic Fatty Liver Disease Through Inhibition of ROS/NLRP3/IL-1B Pathway by Nrf2 Signaling Activation
Protective Effect of Danshen Zexie Decoction Against Non-Alcoholic Fatty Liver Disease Through Inhibition of ROS/NLRP3/IL-1β Pathway by Nrf2 Signaling Activation. Yaning Biao, et al. Front Pharmacol. 2022;13:877924. PMC9253674, F7

Schematic presentation probable treatment mechanism of DZD on HFD-induced NAFLD.

Possible Homo sapiens genes, matched automatically to the figure's text: KEAP1, MAF, GCLC, GCLM, NLRP3, IL1B, GSDMD
Possible Mus musculus genes, matched automatically to the figure's text: Keap1, Maf, 106821731, Gclc, Gclm, Nlrp3, Gsdmd
